Relations of Homo sapiens CFAP126 in Comparative Toxicogenomics Database, through Pathway Commons

CFAP126 is affected by (-)-demecolcine [PMID 23649840]; aflatoxin B1 [PMID 27153756]; benzo[a]pyrene [PMID 27901495]; bisphenol A [PMID 20170705]; diethylstilbestrol [PMID 19371625]; lead(0) [PMID 28903495]; mancozeb [PMID 33396126].